Drug: Donanemab (USAN/INN)
KEGG drug D11500
Also called: Donanemab (genetical recombination) (JAN); Donanemab-azbt; Kisunla (TN)

## Properties
- Formula: C6452H10038N1708O2013S42
- Exact mass: 144998.3882
- Mol weight: 145087.78
- Type: Peptide Monoclonal antibody
- Sequence: (Heavy chain) QVQLVQSGAE VKKPGSSVKV SCKASGYDFT RYYINWVRQA PGQGLEWMGW INPGSGNTKY NEKFKGRVTI TADESTSTAY MELSSLRSED TAVYYCAREG ITVYWGQGTT VTVSSASTKG PSVFPLAPSS KSTSGGTAAL GCLVKDYFPE PVTVSWNSGA LTSGVHTFPA VLQSSGLYSL SSVVTVPSSS LGTQTYICNV NHKPSNTKVD KKVEPKSCDK THTCPPCPAP ELLGGPSVFL FPPKPKDTLM ISRTPEVTCV VVDVSHEDPE VKFNWYVDGV EVHNAKTKPR EEQYNSTYRV VSVLTVLHQD WLNGKEYKCK VSNKALPAPI EKTISKAKGQ PREPQVYTLP PSRDELTKNQ VSLTCLVKGF YPSDIAVEWE SNGQPENNYK TTPPVLDSDG SFFLYSKLTV DKSRWQQGNV FSCSVMHEAL HNHYTQKSLS LSPG (Light chain) DIVMTQTPLS LSVTPGQPAS ISCKSSQSLL YSRGKTYLNW LLQKPGQSPQ LLIYAVSKLD SGVPDRFSGS GSGTDFTLKI SRVEAEDVGV YYCVQGTHYP FTFGQGTKLE IKRTVAAPSV FIFPPSDEQL KSGTASVVCL LNNFYPREAK VQWKVDNALQ SGNSQESVTE QDSKDSTYSL SSTLTLSKAD YEKHKVYACE VTHQGLSSPV TKSFNRGEC (Disulfide bridge: H22-H96, H142-H198, H218-L219, H224-H'224, H227-H'227, H259-H319, H365-H423, H'22-H'96, H'142-H'198, H'218-L'219, H'259-H'319, H'365-H'423, L23-L93, L139-L199, L'23-L'93, L'139-L'199)

## Efficacy
- Dementia therapeutic agent

## Diseases
- Alzheimer's disease

## Targets
- Amyloid beta

## Networks
- Alzheimer disease (nt06460)

## Class
- Neuropsychiatric agent
- DG01968  Antidementia agent

## Classification
- Anatomical Therapeutic Chemical (ATC) classification > N NERVOUS SYSTEM > N06 PSYCHOANALEPTICS > N06D ANTI-DEMENTIA DRUGS > N06DX Other anti-dementia drugs > N06DX05 Donanemab
- USP drug classification > Antidementia Agents > Antidementia Agents, Other > Donanemab
- Therapeutic category of drugs in Japan > 1  Agents affecting nervous system and sensory organs > 11  Agents affecting central nervous system > 119  Miscellaneous > 1190  Miscellaneous
- Drug groups > Neuropsychiatric agent > DG01968  Antidementia agent
- Drug classes > Neuropsychiatric agent > DG01968  Antidementia agent
- New drug approvals in the USA [br08319.html] > New molecular entities and new therapeutic biological products
- New drug approvals in Japan [br08318.html] > Drugs with new active ingredients
- New drug approvals in the USA, Europe and Japan [br08328.html] > Approval dates by FDA, EMA and PMDA

## Comment
- Treatment of Alzheimer's disease
- Therapeutic category: 1190
- ATC code: N06DX05
- Product: D11500<JP/US>

## Cross-references
- CAS: 1931944-80-7
- PubChem: 384585476
